HYAL4 (HGNC:5323)
GO-CAM causal activity model. Organism: Homo sapiens.
Gene products: HYAL4

Activities:
1. chondroitin hydrolase activity, enabled by HYAL4 [PMID 19889881]
   occurs in: lysosome [PMID 19889881]
   part of: chondroitin sulfate proteoglycan catabolic process [PMID 19889881]